MNXR191231: phosphoglycerate kinase (GTP)

Reaction: GDP (MNXM1103285) + Glyceric acid 1,3-biphosphate (MNXM1364465) = GTP (MNXM1103553) + 4 H(+) (MNXM1) + (2R)-3-phosphoglycerate (MNXM727604)
Mass and charge balanced.
Compounds:
- GDP (MNXM1103285; chebi:58189), C10H12N5O11P2, charge -3, SMILES NC1=NC2=C(N=CN2[C@@H]2O[C@H](COP(=O)([O-])OP(=O)([O-])[O-])[C@@H](O)[C@H]2O)C(=O)N1
- Glyceric acid 1,3-biphosphate (MNXM1364465; chebi:89363), C3H8O10P2, charge 0, SMILES O=C(OP(=O)(O)O)C(O)COP(=O)(O)O
- GTP (MNXM1103553; chebi:37565), C10H12N5O14P3, charge -4, SMILES NC1=NC2=C(N=CN2[C@@H]2O[C@H](COP(=O)([O-])OP(=O)([O-])OP(=O)([O-])[O-])[C@@H](O)[C@H]2O)C(=O)N1
- H(+) (MNXM1; mnx:PROTON), H, charge 1, SMILES [H+]
- (2R)-3-phosphoglycerate (MNXM727604; chebi:58272), C3H4O7P, charge -3, SMILES O=C([O-])[C@H](O)COP(=O)([O-])[O-]
EC numbers: 2.7.2.10 (phosphoglycerate kinase (GTP)); 2.7.2.3 (phosphoglycerate kinase)

The same reaction in each source database:
- SABIO-RK 1687: Glycerate 3-phosphate + GTP = Glycerate 1,3-bisphosphate + GDP
